Organism: Saccharomyces cerevisiae S288C
Source: Gene Ontology annotations (SGD)

Targets (1):
- S000218100: target of cyclin-dependent protein serine/threonine kinase regulator activity, direct assay, PMID 11118453

Protein: CTK2
Regulator gene: S000003543, Ctk2p
